EC 2.7.1.74: deoxycytidine kinase (BRENDA) (part 5 of 7)

Tarver, J.E.; Jessop, T.C.; Carlsen, M.; Augeri, D.J.; Fu, Q.; Healy, J.P.; Heim-Riether, A.; Xu, A.; Taylor, J.A.; Shen, M.; Keyes, P.E.; David Kimball, S.; Yu, X.C.; Miranda, M.; Liu, Q.; Swaffield, J.C.; Nouraldeen, A.; Wilson, A.G.; Finch, R.; Jhaver, K.; Foushee, A.M.; Anderson, S.; Oravecz, T.; Carson, K.G. 5-Fluorocytosine derivatives as inhibitors of deoxycytidine kinase (2009), Bioorg. Med. Chem. Lett., 19, 6780-6783.
Organisms: Mus musculus
Substrates and products: ATP + 2'-deoxycytidine -> ADP + 2'-deoxycytidine 5'-phosphate
Cofactors: ATP
Inhibitors (-): 2'-deoxy-5-fluorocytidine; 2-(2-[1-[6-(1-benzothiophen-2-yl)pyrimidin-4-yl]piperidin-4-yl]ethoxy)-5-fluoropyrimidin-4-amine; 2-([1-[6-(1-benzothiophen-2-yl)pyrimidin-4-yl]piperidin-4-yl]methoxy)-5-fluoropyrimidin-4-amine; 2-([1-[6-(1-benzothiophen-2-yl)pyrimidin-4-yl]piperidin-4-yl]oxy)-5-fluoropyrimidin-4-amine; 2-([1-[6-(2-chlorophenoxy)pyrimidin-4-yl]piperidin-4-yl]oxy)-5-fluoropyrimidin-4-amine; 2-([1-[6-(2-ethylphenoxy)pyrimidin-4-yl]piperidin-4-yl]oxy)-5-fluoropyrimidin-4-amine; 2-([1-[6-(3-chlorophenoxy)pyrimidin-4-yl]piperidin-4-yl]oxy)-5-fluoropyrimidin-4-amine; 2-([1-[6-(4-chloro-2-methylphenoxy)pyrimidin-4-yl]piperidin-4-yl]oxy)-5-fluoropyrimidin-4-amine; 2-([1-[6-(4-chlorophenoxy)pyrimidin-4-yl]piperidin-4-yl]oxy)-5-fluoropyrimidin-4-amine; 2-([1-[6-(biphenyl-2-yloxy)pyrimidin-4-yl]piperidin-4-yl]oxy)-5-fluoropyrimidin-4-amine; 2-([6-[4-(4-amino-2-oxopyrimidin-1(2H)-yl)piperidin-1-yl]-5-fluoropyrimidin-4-yl]oxy)benzonitrile; 2-[(6-[4-[(4-amino-5-fluoropyrimidin-2-yl)oxy]piperidin-1-yl]-2-bromopyrimidin-4-yl)oxy]benzonitrile; 2-[(6-[4-[(4-amino-5-fluoropyrimidin-2-yl)oxy]piperidin-1-yl]-2-methylpyrimidin-4-yl)oxy]benzonitrile; 2-[(6-[4-[(4-amino-5-fluoropyrimidin-2-yl)oxy]piperidin-1-yl]-5-fluoropyrimidin-4-yl)oxy]-5-methoxybenzonitrile; 2-[(6-[4-[(4-amino-5-fluoropyrimidin-2-yl)oxy]piperidin-1-yl]-5-fluoropyrimidin-4-yl)oxy]benzonitrile; 2-[(6-[4-[(4-amino-5-fluoropyrimidin-2-yl)oxy]piperidin-1-yl]-5-methylpyrimidin-4-yl)oxy]benzonitrile; 2-[(6-[4-[(4-amino-5-fluoropyrimidin-2-yl)oxy]piperidin-1-yl]pyrimidin-4-yl)oxy]-5-methoxybenzonitrile; 2-[(6-[4-[(4-amino-5-fluoropyrimidin-2-yl)oxy]piperidin-1-yl]pyrimidin-4-yl)oxy]benzonitrile; 2-[(6-[4-[(4-aminopyrimidin-2-yl)oxy]piperidin-1-yl]-5-fluoropyrimidin-4-yl)oxy]benzonitrile; 2-[[6-(1-benzothiophen-2-yl)pyrimidin-4-yl]oxy]-5-fluoropyrimidin-4-amine; 3-[(6-[4-[(4-amino-5-fluoropyrimidin-2-yl)oxy]piperidin-1-yl]-2-fluoropyrimidin-4-yl)oxy]-4-methoxybenzonitrile; 3-[(6-[4-[(4-amino-5-fluoropyrimidin-2-yl)oxy]piperidin-1-yl]-5-fluoropyrimidin-4-yl)oxy]-4-methoxybenzonitrile; 3-[(6-[4-[(4-amino-5-fluoropyrimidin-2-yl)oxy]piperidin-1-yl]-5-fluoropyrimidin-4-yl)oxy]benzonitrile; 3-[(6-[4-[(4-amino-5-fluoropyrimidin-2-yl)oxy]piperidin-1-yl]pyrimidin-4-yl)oxy]benzonitrile; 4-(1-benzothiophen-2-yl)-6-[4-(2-oxo-2-pyrrolidin-1-ylethyl)piperazin-1-yl]pyrimidine; 5-fluoro-2-([1-[5-fluoro-6-(4-methoxyphenoxy)pyrimidin-4-yl]piperidin-4-yl]oxy)pyrimidin-4-amine; 5-fluoro-2-([1-[6-(2-fluorophenoxy)pyrimidin-4-yl]piperidin-4-yl]oxy)pyrimidin-4-amine; 5-fluoro-2-([1-[6-(2-methoxyphenoxy)pyrimidin-4-yl]piperidin-4-yl]oxy)pyrimidin-4-amine; 5-fluoro-2-([1-[6-(2-methylphenoxy)pyrimidin-4-yl]piperidin-4-yl]oxy)pyrimidin-4-amine; 5-fluoro-2-([1-[6-(3-methoxyphenoxy)pyrimidin-4-yl]piperidin-4-yl]oxy)pyrimidin-4-amine; 5-fluoro-2-([1-[6-(4-methoxyphenoxy)pyrimidin-4-yl]piperidin-4-yl]oxy)pyrimidin-4-amine; 5-fluoro-2-([1-[6-(4-methylphenoxy)pyrimidin-4-yl]piperidin-4-yl]oxy)pyrimidin-4-amine; 5-fluoro-2-[[1-(6-phenoxypyrimidin-4-yl)piperidin-4-yl]oxy]pyrimidin-4-amine
IC50: 0.0000007 mM for 2-[(6-[4-[(4-aminopyrimidin-2-yl)oxy]piperidin-1-yl]-5-fluoropyrimidin-4-yl)oxy]benzonitrile; 0.000001 mM for 2-[(6-[4-[(4-amino-5-fluoropyrimidin-2-yl)oxy]piperidin-1-yl]-5-fluoropyrimidin-4-yl)oxy]benzonitrile; 0.000001 mM for 3-[(6-[4-[(4-amino-5-fluoropyrimidin-2-yl)oxy]piperidin-1-yl]-2-fluoropyrimidin-4-yl)oxy]-4-methoxybenzonitrile; 0.000002 mM for 2-[(6-[4-[(4-amino-5-fluoropyrimidin-2-yl)oxy]piperidin-1-yl]-5-fluoropyrimidin-4-yl)oxy]-5-methoxybenzonitrile; 0.000003 mM for 2-(2-[1-[6-(1-benzothiophen-2-yl)pyrimidin-4-yl]piperidin-4-yl]ethoxy)-5-fluoropyrimidin-4-amine; 0.000003 mM for 2-([1-[6-(biphenyl-2-yloxy)pyrimidin-4-yl]piperidin-4-yl]oxy)-5-fluoropyrimidin-4-amine; 0.000003 mM for 2-([1-[6-(2-chlorophenoxy)pyrimidin-4-yl]piperidin-4-yl]oxy)-5-fluoropyrimidin-4-amine; 0.000003 mM for 2-[(6-[4-[(4-amino-5-fluoropyrimidin-2-yl)oxy]piperidin-1-yl]pyrimidin-4-yl)oxy]benzonitrile; 0.000003 mM for 2-[(6-[4-[(4-amino-5-fluoropyrimidin-2-yl)oxy]piperidin-1-yl]pyrimidin-4-yl)oxy]-5-methoxybenzonitrile; 0.000004 mM for 5-fluoro-2-([1-[5-fluoro-6-(4-methoxyphenoxy)pyrimidin-4-yl]piperidin-4-yl]oxy)pyrimidin-4-amine; 0.000004 mM for 3-[(6-[4-[(4-amino-5-fluoropyrimidin-2-yl)oxy]piperidin-1-yl]-5-fluoropyrimidin-4-yl)oxy]benzonitrile; 0.000005 mM for 5-fluoro-2-([1-[6-(2-methoxyphenoxy)pyrimidin-4-yl]piperidin-4-yl]oxy)pyrimidin-4-amine; 0.000005 mM for 2-[(6-[4-[(4-amino-5-fluoropyrimidin-2-yl)oxy]piperidin-1-yl]-2-bromopyrimidin-4-yl)oxy]benzonitrile; 0.000005 mM for 3-[(6-[4-[(4-amino-5-fluoropyrimidin-2-yl)oxy]piperidin-1-yl]-5-fluoropyrimidin-4-yl)oxy]-4-methoxybenzonitrile; 0.000006 mM for 5-fluoro-2-([1-[6-(2-fluorophenoxy)pyrimidin-4-yl]piperidin-4-yl]oxy)pyrimidin-4-amine; 0.000009 mM for 5-fluoro-2-([1-[6-(2-methylphenoxy)pyrimidin-4-yl]piperidin-4-yl]oxy)pyrimidin-4-amine; 0.000009 mM for 2-([1-[6-(4-chloro-2-methylphenoxy)pyrimidin-4-yl]piperidin-4-yl]oxy)-5-fluoropyrimidin-4-amine; 0.00001 mM for 2-([1-[6-(2-ethylphenoxy)pyrimidin-4-yl]piperidin-4-yl]oxy)-5-fluoropyrimidin-4-amine; 0.00001 mM for 2-[(6-[4-[(4-amino-5-fluoropyrimidin-2-yl)oxy]piperidin-1-yl]-2-methylpyrimidin-4-yl)oxy]benzonitrile; 0.000013 mM for 3-[(6-[4-[(4-amino-5-fluoropyrimidin-2-yl)oxy]piperidin-1-yl]pyrimidin-4-yl)oxy]benzonitrile; 0.000019 mM for 2-([1-[6-(4-chlorophenoxy)pyrimidin-4-yl]piperidin-4-yl]oxy)-5-fluoropyrimidin-4-amine; 0.000021 mM for 5-fluoro-2-([1-[6-(4-methylphenoxy)pyrimidin-4-yl]piperidin-4-yl]oxy)pyrimidin-4-amine; 0.000021 mM for 2-[(6-[4-[(4-amino-5-fluoropyrimidin-2-yl)oxy]piperidin-1-yl]-5-methylpyrimidin-4-yl)oxy]benzonitrile; 0.000022 mM for 2-([1-[6-(3-chlorophenoxy)pyrimidin-4-yl]piperidin-4-yl]oxy)-5-fluoropyrimidin-4-amine; 0.000023 mM for 5-fluoro-2-([1-[6-(3-methoxyphenoxy)pyrimidin-4-yl]piperidin-4-yl]oxy)pyrimidin-4-amine; 0.000033 mM for 5-fluoro-2-([1-[6-(4-methoxyphenoxy)pyrimidin-4-yl]piperidin-4-yl]oxy)pyrimidin-4-amine; 0.000034 mM for 2-([1-[6-(1-benzothiophen-2-yl)pyrimidin-4-yl]piperidin-4-yl]methoxy)-5-fluoropyrimidin-4-amine; 0.000038 mM for 2-([1-[6-(1-benzothiophen-2-yl)pyrimidin-4-yl]piperidin-4-yl]oxy)-5-fluoropyrimidin-4-amine; 0.000063 mM for 2-([6-[4-(4-amino-2-oxopyrimidin-1(2H)-yl)piperidin-1-yl]-5-fluoropyrimidin-4-yl]oxy)benzonitrile; 0.000095 mM for 5-fluoro-2-[[1-(6-phenoxypyrimidin-4-yl)piperidin-4-yl]oxy]pyrimidin-4-amine; 0.00012 mM for 2'-deoxy-5-fluorocytidine; 0.00051 mM for 4-(1-benzothiophen-2-yl)-6-[4-(2-oxo-2-pyrrolidin-1-ylethyl)piperazin-1-yl]pyrimidine; 0.00072 mM for 2-[[6-(1-benzothiophen-2-yl)pyrimidin-4-yl]oxy]-5-fluoropyrimidin-4-amine
Source tissue: spleen
Names used: dCK

Jessop, T.C.; Tarver, J.E.; Carlsen, M.; Xu, A.; Healy, J.P.; Heim-Riether, A.; Fu, Q.; Taylor, J.A.; Augeri, D.J.; Shen, M.; Stouch, T.R.; Swanson, R.V.; Tari, L.W.; Hunter, M.; Hoffman, I.; Keyes, P.E.; Yu, X.C.; Miranda, M.; Liu, Q.; Swaffield, J.C.; David Kimball, S.; Nouraldeen, A.; Wilson, A.G.; Foushee, A.M. Lead optimization and structure-based design of potent and bioavailable deoxycytidine kinase inhibitors (2009), Bioorg. Med. Chem. Lett., 19, 6784-6787.
Organisms: Homo sapiens
Protein: DCK (P27707)
Substrates and products: ATP + 2'-deoxycytidine -> ADP + 2'-deoxycytidine 5'-phosphate
Cofactors: ATP
Inhibitors (-): 3'-[[(1S,3S)-3-(4-amino-5-fluoro-2-oxopyrimidin-1(2H)-yl)cyclopentyl]sulfamoyl]biphenyl-4-carboxamide; 4-(1-benzothiophen-2-yl)-6-[4-(2-oxo-2-pyrrolidin-1-ylethyl)piperazin-1-yl]pyrimidine; 5-Fluoro-2'-deoxycytidine (competitive inhibitor); N-[(1S,3S)-3-(4-amino-5-fluoro-2-oxopyrimidin-1(2H)-yl)cyclopentyl]-2',4'-dichlorobiphenyl-3-sulfonamide; N-[(1S,3S)-3-(4-amino-5-fluoro-2-oxopyrimidin-1(2H)-yl)cyclopentyl]-2'-chlorobiphenyl-3-sulfonamide; N-[(1S,3S)-3-(4-amino-5-fluoro-2-oxopyrimidin-1(2H)-yl)cyclopentyl]-3'-chlorobiphenyl-3-carboxamide; N-[(1S,3S)-3-(4-amino-5-fluoro-2-oxopyrimidin-1(2H)-yl)cyclopentyl]-3'-chlorobiphenyl-3-sulfonamide; N-[(1S,3S)-3-(4-amino-5-fluoro-2-oxopyrimidin-1(2H)-yl)cyclopentyl]-3-bromobenzenesulfonamide; N-[(1S,3S)-3-(4-amino-5-fluoro-2-oxopyrimidin-1(2H)-yl)cyclopentyl]-4''-chloro-2''-methyl-1,1':4',1''-terphenyl-3-carboxamide; N-[(1S,3S)-3-(4-amino-5-fluoro-2-oxopyrimidin-1(2H)-yl)cyclopentyl]-4''-chloro-2''-methyl-1,1':4',1''-terphenyl-3-sulfonamide; N-[(1S,3S)-3-(4-amino-5-fluoro-2-oxopyrimidin-1(2H)-yl)cyclopentyl]-4'-(methylsulfonyl)biphenyl-3-sulfonamide; N-[(1S,3S)-3-(4-amino-5-fluoro-2-oxopyrimidin-1(2H)-yl)cyclopentyl]-4'-chlorobiphenyl-3-sulfonamide; N-[(1S,3S)-3-(4-amino-5-fluoro-2-oxopyrimidin-1(2H)-yl)cyclopentyl]-4'-cyanobiphenyl-3-sulfonamide; N-[(1S,3S)-3-(4-amino-5-fluoro-2-oxopyrimidin-1(2H)-yl)cyclopentyl]-4'-formylbiphenyl-3-sulfonamide; N-[(1S,3S)-3-(4-amino-5-fluoro-2-oxopyrimidin-1(2H)-yl)cyclopentyl]-4'-methoxybiphenyl-3-carboxamide; N-[(1S,3S)-3-(4-amino-5-fluoro-2-oxopyrimidin-1(2H)-yl)cyclopentyl]-4'-methoxybiphenyl-3-sulfonamide; N-[(1S,3S)-3-(4-amino-5-fluoro-2-oxopyrimidin-1(2H)-yl)cyclopentyl]-4'-methylbiphenyl-3-sulfonamide; N-[(1S,3S)-3-(4-amino-5-fluoro-2-oxopyrimidin-1(2H)-yl)cyclopentyl]-4-(1-benzothiophen-2-yl)pyridine-2-carboxamide (potent, selective, and orally bioavailable inhibitor of dCK); N-[(1S,3S)-3-(4-amino-5-fluoro-2-oxopyrimidin-1(2H)-yl)cyclopentyl]-4-bromobenzenesulfonamide; N-[(1S,3S)-3-(4-amino-5-fluoro-2-oxopyrimidin-1(2H)-yl)cyclopentyl]-4-nitrobenzenesulfonamide; N-[(1S,3S)-3-(4-amino-5-fluoro-2-oxopyrimidin-1(2H)-yl)cyclopentyl]benzenesulfonamide; N-[(1S,3S)-3-(4-amino-5-fluoro-2-oxopyrimidin-1(2H)-yl)cyclopentyl]biphenyl-3-carboxamide; N-[(1S,3S)-3-(4-amino-5-fluoro-2-oxopyrimidin-1(2H)-yl)cyclopentyl]biphenyl-3-sulfonamide
IC50: 0.0000017 mM for N-[(1S,3S)-3-(4-amino-5-fluoro-2-oxopyrimidin-1(2H)-yl)cyclopentyl]-4-(1-benzothiophen-2-yl)pyridine-2-carboxamide; 0.000021 mM for N-[(1S,3S)-3-(4-amino-5-fluoro-2-oxopyrimidin-1(2H)-yl)cyclopentyl]-2',4'-dichlorobiphenyl-3-sulfonamide; 0.000021 mM for N-[(1S,3S)-3-(4-amino-5-fluoro-2-oxopyrimidin-1(2H)-yl)cyclopentyl]-4''-chloro-2''-methyl-1,1':4',1''-terphenyl-3-sulfonamide; 0.000021 mM for N-[(1S,3S)-3-(4-amino-5-fluoro-2-oxopyrimidin-1(2H)-yl)cyclopentyl]-4''-chloro-2''-methyl-1,1':4',1''-terphenyl-3-carboxamide; 0.000023 mM for N-[(1S,3S)-3-(4-amino-5-fluoro-2-oxopyrimidin-1(2H)-yl)cyclopentyl]-3'-chlorobiphenyl-3-carboxamide; 0.00003 mM for N-[(1S,3S)-3-(4-amino-5-fluoro-2-oxopyrimidin-1(2H)-yl)cyclopentyl]-4'-methoxybiphenyl-3-carboxamide; 0.000042 mM for N-[(1S,3S)-3-(4-amino-5-fluoro-2-oxopyrimidin-1(2H)-yl)cyclopentyl]-4'-methoxybiphenyl-3-carboxamide; 0.000045 mM for N-[(1S,3S)-3-(4-amino-5-fluoro-2-oxopyrimidin-1(2H)-yl)cyclopentyl]-2'-chlorobiphenyl-3-sulfonamide; 0.000049 mM for N-[(1S,3S)-3-(4-amino-5-fluoro-2-oxopyrimidin-1(2H)-yl)cyclopentyl]-4'-cyanobiphenyl-3-sulfonamide; 0.000051 mM for N-[(1S,3S)-3-(4-amino-5-fluoro-2-oxopyrimidin-1(2H)-yl)cyclopentyl]-4'-chlorobiphenyl-3-sulfonamide; 0.000063 mM for N-[(1S,3S)-3-(4-amino-5-fluoro-2-oxopyrimidin-1(2H)-yl)cyclopentyl]-4'-(methylsulfonyl)biphenyl-3-sulfonamide; 0.000064 mM for N-[(1S,3S)-3-(4-amino-5-fluoro-2-oxopyrimidin-1(2H)-yl)cyclopentyl]-4'-methoxybiphenyl-3-sulfonamide; 0.000079 mM for N-[(1S,3S)-3-(4-amino-5-fluoro-2-oxopyrimidin-1(2H)-yl)cyclopentyl]-3'-chlorobiphenyl-3-sulfonamide; 0.000089 mM for 3'-[[(1S,3S)-3-(4-amino-5-fluoro-2-oxopyrimidin-1(2H)-yl)cyclopentyl]sulfamoyl]biphenyl-4-carboxamide; 0.00011 mM for N-[(1S,3S)-3-(4-amino-5-fluoro-2-oxopyrimidin-1(2H)-yl)cyclopentyl]-4'-methylbiphenyl-3-sulfonamide; 0.00012 mM for 5-Fluoro-2'-deoxycytidine; 0.00012 mM for N-[(1S,3S)-3-(4-amino-5-fluoro-2-oxopyrimidin-1(2H)-yl)cyclopentyl]biphenyl-3-sulfonamide; 0.00026 mM for N-[(1S,3S)-3-(4-amino-5-fluoro-2-oxopyrimidin-1(2H)-yl)cyclopentyl]biphenyl-3-carboxamide; 0.00035 mM for N-[(1S,3S)-3-(4-amino-5-fluoro-2-oxopyrimidin-1(2H)-yl)cyclopentyl]-3-bromobenzenesulfonamide; 0.00051 mM for 4-(1-benzothiophen-2-yl)-6-[4-(2-oxo-2-pyrrolidin-1-ylethyl)piperazin-1-yl]pyrimidine; 0.0019 mM for N-[(1S,3S)-3-(4-amino-5-fluoro-2-oxopyrimidin-1(2H)-yl)cyclopentyl]-3-bromobenzenesulfonamide; 0.0027 mM for N-[(1S,3S)-3-(4-amino-5-fluoro-2-oxopyrimidin-1(2H)-yl)cyclopentyl]-4-bromobenzenesulfonamide; 0.0032 mM for N-[(1S,3S)-3-(4-amino-5-fluoro-2-oxopyrimidin-1(2H)-yl)cyclopentyl]-4-nitrobenzenesulfonamide; 0.0036 mM for N-[(1S,3S)-3-(4-amino-5-fluoro-2-oxopyrimidin-1(2H)-yl)cyclopentyl]benzenesulfonamide; 0.0153 mM for N-[(1S,3S)-3-(4-amino-5-fluoro-2-oxopyrimidin-1(2H)-yl)cyclopentyl]-4'-formylbiphenyl-3-sulfonamide
Names used: dCK

Costantino, C.L.; Witkiewicz, A.K.; Kuwano, Y.; Cozzitorto, J.A.; Kennedy, E.P.; Dasgupta, A.; Keen, J.C.; Yeo, C.J.; Gorospe, M.; Brody, J.R. The role of HuR in gemcitabine efficacy in pancreatic cancer: HuR up-regulates the expression of the gemcitabine metabolizing enzyme deoxycytidine kinase (2009), Cancer Res., 69, 4567-4572.
Organisms: Homo sapiens
Substrates and products: ATP + 2'-deoxycytidine -> ADP + 2'-deoxycytidine 5'-phosphate; ATP + gemcitabine -> ADP + gemcitabine 5'-phosphate
Cofactors: ATP
Expression: down-regulated (RNA-binding protein HuR silencing reduces dCK protein expression in pancreatic cancer cells); up-regulated (RNA-binding protein HuR overexpression elevates dCK protein expression in pancreatic cancer cells)
Source tissue: pancreatic cancer cell
Names used: dCK

Kim, S.R.; Saito, Y.; Maekawa, K.; Sugiyama, E.; Kaniwa, N.; Ueno, H.; Okusaka, T.; Ikeda, M.; Morizane, C.; Yamamoto, N.; Yoshida, T.; Kamatani, N.; Furuse, J.; Ishii, H.; Saijo, N.; Ozawa, S.; Sawada, J. Twenty novel genetic variations and haplotype structures of the DCK gene encoding human deoxycytidine kinase (dCK) (2008), Drug Metab. Pharmacokinet., 23, 379-384.
Organisms: Homo sapiens
Substrates and products: ATP + 2'-deoxycytidine -> ADP + 2'-deoxycytidine 5'-phosphate; ATP + cytarabine -> ADP + cytarabine 5'-phosphate; ATP + gemcitabine -> ADP + gemcitabine 5'-phosphate
Cofactors: ATP
Variants: P122S (the mutant shows reduced enzyme activity)
Names used: dCK

Yu, X.C.; Miranda, M.; Liu, Z.; Patel, S.; Nguyen, N.; Carson, K.; Liu, Q.; Swaffield, J.C. Novel potent inhibitors of deoxycytidine kinase identified and compared by multiple assays (2010), J. Biomol. Screen., 15, 72-79.
Organisms: Homo sapiens
Natural substrates and products: dCK phosphorylates all three natural deoxyribonucleosides, exhibiting the highest affinity for 2'-deoxycytidine
Substrates and products: ATP + 1-beta-D-arabinosylcytosine -> ADP + 1-beta-D-arabinosylcytosine 5'-phosphate; ATP + 2'-deoxyadenosine -> ADP + 2'-deoxyadenosine 5'-phosphate; ATP + 2'-deoxycytidine -> ADP + 2'-deoxycytidine 5'-phosphate; ATP + 2'-deoxyguanosine -> ADP + 2'-deoxyguanosine 5'-phosphate; ATP + cladribine -> ADP + cladribine 5'-phosphate; ATP + fludarabine -> ADP + fludarabine 5'-phosphate; ATP + gemcitabine -> ADP + gemcitabine 5'-phosphate
Cofactors: ATP
Inhibitors (-): LP-375752 (i.e. 2-[4-(6-benzo[b]thiophen-2-yl-pyrimidin-4-yl)-piperazin-1-yl]-1-pyrrolidin-1-yl-ethanone); LP-503392 (i.e. 2-thio-2'-deoxycytidine)
IC50: 0.00091 mM for LP-503392 (in 50 mM Tris (pH 7.6)); 0.0138 mM for LP-375752 (in 50 mM Tris (pH 7.6))
KM: 0.001 mM for 2'-deoxycytidine
Function: metabolism (dCK plays an important role in the salvage pathway of nucleoside metabolism)
Cloning: expressed in Escherichia coli BL21(DE3) cells
Names used: dCK

Shord, S.; Patel, S. Paclitaxel alters the expression and specific activity of deoxycytidine kinase and cytidine deaminase in non-small cell lung cancer cell lines (2009), J. Exp. Clin. Cancer Res., 28, 76.
Organisms: Homo sapiens
Substrates and products: ATP + 2',2'-difluoro-2'-deoxycytidine -> ADP + 2',2'-difluoro-2'-deoxycytidine 5'-phosphate (i.e. gemcitabine); ATP + 2'-deoxycytidine -> ADP + 2'-deoxycytidine 5'-phosphate
Cofactors: ATP
Activators (+): paclitaxel (paclitaxel increases dCK (10% to 50%) activity)
Expression: down-regulated (paclitaxel significantly decreases dCK mRNA and protein levels in H460 and H520 cells)
Source tissue: NCI-H460 cell; NCI-H520 cell; non-small cell lung cancer cell
Names used: dCK

Funamizu, N.; Okamoto, A.; Kamata, Y.; Misawa, T.; Uwagawa, T.; Gocho, T.; Yanaga, K.; Manome, Y. Is the resistance of gemcitabine for pancreatic cancer settled only by overexpression of deoxycytidine kinase? (2010), Oncol. Rep., 23, 471-475.
Organisms: Homo sapiens
Substrates and products: ATP + 2'-deoxycytidine -> ADP + 2'-deoxycytidine 5'-phosphate; ATP + gemcitabine -> ADP + gemcitabine 5'-phosphate (i.e. difluorodeoxycytidine)
Cofactors: ATP
Source tissue: BxPC-3 cell; MiaPaCa-2 cell; PANC-1 cell; pancreatic cancer cell
Names used: dCK

Mirzaee, S.; Eriksson, S.; Albertioni, F. Differences in cytosolic and mitochondrial 5'-nucleotidase and deoxynucleoside kinase activities in Sprague-Dawley rat and CD-1 mouse tissues: Implication for the toxicity of nucleoside analogs in animal models (2010), Toxicology, 267, 159-164.
Organisms: Mus musculus, Rattus norvegicus
Natural substrates and products: ATP + deoxycytidine -> ADP + dCMP [Mus musculus, Rattus norvegicus]
Substrates and products: ATP + 2'-deoxycytidine -> ADP + 2'-deoxycytidine 5'-phosphate [Mus musculus, Rattus norvegicus]
Cofactors: ATP [Mus musculus, Rattus norvegicus]
Metals and ions: Mg2+ (required) [Mus musculus, Rattus norvegicus]
Function: physiological function (cytosolic and mitochondrial deoxynucleoside kinases, as well as 5'-deoxynucleotidases, control intracellular and intramitochondrial phosphorylation of natural nucleotides and nucleoside analogs used in antiviral and cancer chemotherapy, overview) [Mus musculus, Rattus norvegicus]
Localisation: cytosol [Mus musculus, Rattus norvegicus]
Source tissue: adipose tissue [Mus musculus, Rattus norvegicus]; biceps [Mus musculus, Rattus norvegicus]; brain [Mus musculus, Rattus norvegicus]; brown adipose tissue [Mus musculus, Rattus norvegicus]; brown fat [Mus musculus, Rattus norvegicus]; diaphragm [Mus musculus, Rattus norvegicus]; heart [Mus musculus, Rattus norvegicus]; heart (low enzyme activity) [Mus musculus, Rattus norvegicus]; kidney [Mus musculus, Rattus norvegicus]; liver [Mus musculus, Rattus norvegicus]; lung [Mus musculus, Rattus norvegicus]; enzyme activity tissue distribution analysis, overview [Mus musculus, Rattus norvegicus]; pancreas [Mus musculus, Rattus norvegicus]; semitendinosus [Mus musculus, Rattus norvegicus]; skeletal muscle [Mus musculus, Rattus norvegicus]; skeletal muscle (low enzyme activity) [Mus musculus, Rattus norvegicus]; skeletal muscle (vastus) [Mus musculus, Rattus norvegicus]; spleen [Mus musculus, Rattus norvegicus]; testis [Mus musculus, Rattus norvegicus]
pH optimum: 7.6 (assay at) [Mus musculus, Rattus norvegicus]
Temperature optimum: 37 °C (assay at) [Mus musculus, Rattus norvegicus]
Names used: dCK [Mus musculus, Rattus norvegicus]

Stalhandske, P.; Wang, L.; Westberg, S.; von Euler, H.; Groth, E.; Gustafsson, S.A.; Eriksson, S.; Lennerstrand, J. Homogeneous assay for real-time and simultaneous detection of thymidine kinase 1 and deoxycytidine kinase activities (2013), Anal. Biochem., 432, 155-164.
Organisms: Homo sapiens
Natural substrates and products: development and evaluation of a homogeneous fluorescence-based assay for real-time and simultaneous detection of thymidine kinase 1 and deoxycytidine kinase activities, detailed overview
Substrates and products: ATP + deoxycytidine -> ADP + dCMP
Cofactors: ATP
Metals and ions: Mg2+ (required)
pH optimum: 8 (aassay at)
Temperature optimum: 25 °C (assay at)
Names used: dCK; dNTP:deoxycytidine 5'-phosphotransferase

Amsailale, R.; Van Den Neste, E.; Arts, A.; Starczewska, E.; Bontemps, F.; Smal, C. Phosphorylation of deoxycytidine kinase on Ser-74: impact on kinetic properties and nucleoside analog activation in cancer cells (2012), Biochem. Pharmacol., 84, 43-51.
Organisms: Homo sapiens
Natural substrates and products: ATP + cladribine -> ADP + cladribine 5'-phosphate; ATP + clofarabine -> ADP + clofarabine 5'-phosphate; ATP + deoxyadenosine -> ADP + dAMP; ATP + deoxycytidine -> ADP + dCMP; ATP + deoxyguanosine -> ADP + dGMP; ATP + fludarabine -> ADP + fludarabine 5'-phosphate; UTP + cladribine -> UDP + cladribine 5'-phosphate; UTP + clofarabine -> UDP + clofarabine 5'-phosphate; UTP + deoxyadenosine -> UDP + dAMP; UTP + deoxycytidine -> UDP + dCMP; UTP + deoxyguanosine -> UDP + dGMP; UTP + fludarabine -> UDP + phospho-fludarabine
Substrates and products: deoxycytidine kinase shows broad substrate specificity, catalyzing the phosphorylation of deoxycytidine, deoxyadenosine, and deoxyguanosine with ATP or UTP as phosphoryl donor
Cofactors: ATP; UTP
Metals and ions: Mg2+ (required)
Activators (+): aphidicolin (increases dCK activity via Ser74 phosphorylation, effect of aphidicolin treatment on dCK activity in leukemic cells with substrate deoxycytidine and cladribine and other substrates, overview)
Inhibitors (-): dCTP (a potent inhibitor of the enzyme when ATP is the phosphoryl donor, but a relatively weak inhibitor when the enzyme activity is measured with UTP as the phosphoryl donor. Inhibition is higher with respect to cladribine than deoxycytidine)
Ki: 0.0015 mM for dCTP (pH 7.6, 37°C, enzyme mutant S74E, with substrates cladribine and ATP, mixed inhibition); 0.0029 mM for dCTP (pH 7.6, 37°C, enzyme mutant S74E, with substrates deoxycytidine and ATP, mixed inhibition); 0.0058 mM for dCTP (pH 7.6, 37°C, wild-type enzyme, with substrates cladribine and ATP, mixed inhibition); 0.027 mM for dCTP (pH 7.6, 37°C, enzyme mutant S74E, with substrates cladribine and UTP, uncompetitive inhibition); 0.03 mM for dCTP (pH 7.6, 37°C, wild-type enzyme, with substrates deoxycytidine and ATP, mixed inhibition); 0.05 mM for dCTP (pH 7.6, 37°C, wild-type enzyme, with substrates cladribine and UTP, uncompetitive inhibition); 0.052 mM for dCTP (pH 7.6, 37°C, enzyme mutant S74E, with substrates deoxycytidine and UTP, uncompetitive inhibition); 0.398 mM for dCTP (pH 7.6, 37°C, wild-type enzyme, with substrates deoxycytidine and UTP, uncompetitive inhibition)
KM: 0.00007 mM for deoxycytidine (pH 7.6, 37°C, wild-type enzyme, with co-substrate ATP); 0.00009 mM for deoxycytidine (pH 7.6, 37°C, wild-type enzyme, with co-substrate UTP); 0.00018 mM for deoxycytidine (pH 7.6, 37°C, enzyme mutant S74E, with co-substrate UTP); 0.00027 mM for deoxycytidine (pH 7.6, 37°C, enzyme mutant S74E, with co-substrate ATP); 0.00065 mM for cladribine (pH 7.6, 37°C, wild-type enzyme, with co-substrate UTP); 0.0016 mM for cladribine (pH 7.6, 37°C, enzyme mutant S74E, with co-substrate UTP); 0.0024 mM for cladribine (pH 7.6, 37°C, wild-type enzyme, with co-substrate ATP); 0.0087 mM for clofarabine (pH 7.6, 37°C, wild-type enzyme, with co-substrate UTP); 0.0155 mM for cladribine (pH 7.6, 37°C, enzyme mutant S74E, with co-substrate ATP); 0.0155 mM for clofarabine (pH 7.6, 37°C, enzyme mutant S74E, with co-substrate UTP); 0.022 mM for clofarabine (pH 7.6, 37°C, wild-type enzyme, with co-substrate ATP); 0.028 mM for fludarabine (pH 7.6, 37°C, wild-type enzyme, with co-substrate UTP); 0.0325 mM for clofarabine (pH 7.6, 37°C, enzyme mutant S74E, with co-substrate ATP); 0.142 mM for fludarabine (pH 7.6, 37°C, enzyme mutant S74E, with co-substrate UTP); 0.45 mM for fludarabine (pH 7.6, 37°C, wild-type enzyme, with co-substrate ATP); 0.551 mM for fludarabine (pH 7.6, 37°C, enzyme mutant S74E, with co-substrate ATP)
kcat: 0.015 s-1 for deoxycytidine (pH 7.6, 37°C, wild-type enzyme, with co-substrate ATP); 0.021 s-1 for deoxycytidine (pH 7.6, 37°C, wild-type enzyme, with co-substrate UTP); 0.0804 s-1 for cladribine (pH 7.6, 37°C, wild-type enzyme, with co-substrate UTP); 0.123 s-1 for deoxycytidine (pH 7.6, 37°C, enzyme mutant S74E, with co-substrate UTP); 0.172 s-1 for cladribine (pH 7.6, 37°C, wild-type enzyme, with co-substrate ATP); 0.177 s-1 for fludarabine (pH 7.6, 37°C, wild-type enzyme, with co-substrate UTP); 0.183 s-1 for deoxycytidine (pH 7.6, 37°C, enzyme mutant S74E, with co-substrate ATP); 0.211 s-1 for cladribine (pH 7.6, 37°C, enzyme mutant S74E, with co-substrate UTP); 0.363 s-1 for fludarabine (pH 7.6, 37°C, enzyme mutant S74E, with co-substrate UTP); 0.486 s-1 for clofarabine (pH 7.6, 37°C, wild-type enzyme, with co-substrate UTP); 0.88 s-1 for clofarabine (pH 7.6, 37°C, enzyme mutant S74E, with co-substrate UTP); 1.005 s-1 for fludarabine (pH 7.6, 37°C, enzyme mutant S74E, with co-substrate ATP); 1.11 s-1 for clofarabine (pH 7.6, 37°C, wild-type enzyme, with co-substrate ATP); 1.334 s-1 for fludarabine (pH 7.6, 37°C, wild-type enzyme, with co-substrate ATP); 1.386 s-1 for cladribine (pH 7.6, 37°C, enzyme mutant S74E, with co-substrate ATP); 2.45 s-1 for clofarabine (pH 7.6, 37°C, enzyme mutant S74E, with co-substrate ATP)
kcat/KM: 1.8 mM-1 s-1 for fludarabine (pH 7.6, 37°C, enzyme mutant S74E, with co-substrate ATP); 2.6 mM-1 s-1 for fludarabine (pH 7.6, 37°C, enzyme mutant S74E, with co-substrate UTP); 3 mM-1 s-1 for fludarabine (pH 7.6, 37°C, wild-type enzyme, with co-substrate ATP); 6.4 mM-1 s-1 for fludarabine (pH 7.6, 37°C, wild-type enzyme, with co-substrate UTP); 50.1 mM-1 s-1 for clofarabine (pH 7.6, 37°C, wild-type enzyme, with co-substrate ATP); 56.3 mM-1 s-1 for clofarabine (pH 7.6, 37°C, wild-type enzyme, with co-substrate UTP); 57.6 mM-1 s-1 for clofarabine (pH 7.6, 37°C, enzyme mutant S74E, with co-substrate UTP); 74.3 mM-1 s-1 for cladribine (pH 7.6, 37°C, wild-type enzyme, with co-substrate ATP); 76.8 mM-1 s-1 for clofarabine (pH 7.6, 37°C, enzyme mutant S74E, with co-substrate ATP); 90.2 mM-1 s-1 for cladribine (pH 7.6, 37°C, enzyme mutant S74E, with co-substrate ATP); 130 mM-1 s-1 for cladribine (pH 7.6, 37°C, wild-type enzyme, with co-substrate UTP); 136 mM-1 s-1 for cladribine (pH 7.6, 37°C, enzyme mutant S74E, with co-substrate UTP); 236 mM-1 s-1 for deoxycytidine (pH 7.6, 37°C, wild-type enzyme, with co-substrate ATP); 257 mM-1 s-1 for deoxycytidine (pH 7.6, 37°C, wild-type enzyme, with co-substrate UTP); 676 mM-1 s-1 for deoxycytidine (pH 7.6, 37°C, enzyme mutant S74E, with co-substrate ATP); 745 mM-1 s-1 for deoxycytidine (pH 7.6, 37°C, enzyme mutant S74E, with co-substrate UTP)
Function: deoxycytidine kinase is a key enzyme in the activation of several therapeutic nucleoside analogues
Localisation: cytosol
Source tissue: chronic lymphocytic leukemia cell; HCT-116 cell; HT-29 cell; leukemia cell
Post-translational modification: phosphoprotein (phosphorylation of deoxycytidine kinase on Ser74 increases the enzyme activity, increasing dCK activity via Ser74 phosphorylation, e.g. by aphidicolin, can enhance the intracellular activation of some nucleoside analogs, like gemcitabine, but not of cladribine or fludarabine, overview)
Variants: S74E (site-directed mutagenesis, the mutation sensitizes the enzyme to feedback inhibition by dCTP, regardless of the phosphoryl donor. Mimicking Ser74 phosphorylation by a S74E mutation increases the enzyme activity toward pyrimidine analogues. The S74E mutation increased the kcat for cladribine by 8 or 3fold, depending on whether the phosphoryl donor was ATP or UTP, for clofarabine by about 2fold with both ATP and UTP, and for fludarabine by 2fold, but only with UTP)
pH optimum: 7.6 (assay at)
Temperature optimum: 37 °C (assay at)
Application: deoxycytidine kinase is a key enzyme in the activation of several therapeutic nucleoside analogues
Names used: dCK

Hazra, S.; Ort, S.; Konrad, M.; Lavie, A. Structural and kinetic characterization of human deoxycytidine kinase variants able to phosphorylate 5-substituted deoxycytidine and thymidine analogues (2010), Biochemistry, 49, 6784-6790.
Organisms: Homo sapiens
Protein: DCK (P27707)
Natural substrates and products: ATP + 5-methyldeoxycytidine -> ADP + 5-methyl-dCMP; ATP + deoxycytidine -> ADP + dCMP
Substrates and products: ATP + (E)-5-(2-bromovinyl)-2'-deoxyuridine -> ADP + ? (substrate of enzyme mutant R104M/D133A, poor substrate of the wild-type enzyme); ATP + 5-bromodeoxycytidine -> ADP + 5-bromo-dCMP; ATP + 5-iododeoxycytidine -> ADP + 5-iodo-dCMP; ATP + 5-propynyldeoxycytidine -> ADP + 5-propynyl-dCMP; ATP + D-deoxycytidine -> ADP + D-dCMP; ATP + D-deoxythymidine -> ADP + D-dTMP; ATP + D-deoxyuridine -> ADP + D-dUMP; ATP + gemcitabine -> ADP + phospho-gemcitabine; ATP + L-deoxyuridine -> ADP + L-dUMP; ATP + L-thymidine -> ADP + L-dTMP; substrate specificity or wild-type an dmutant enzymes, overview
Cofactors: ATP
Metals and ions: Mg2+ (required)
Function: structure-function analysis and substrate specificity, overview
Variants: R104I/D133A (site-directed mutagenesis, the mutations render the enzyme active with 5-substituted deoxycytidine and thymidine, altered substrate specificity compared to the wild-type enzyme); R104L/D133A (site-directed mutagenesis, the mutations render the enzyme active with 5-substituted deoxycytidine and thymidine, altered substrate specificity compared to the wild-type enzyme); R104M/D133A (site-directed mutagenesis, the mutations render the enzyme active with 5-substituted deoxycytidine and thymidine, altered substrate specificity compared to the wild-type enzyme); R104Q/D133A (site-directed mutagenesis, the mutations render the enzyme active with 5-substituted deoxycytidine and thymidine, altered substrate specificity compared to the wild-type enzyme)
pH optimum: 7.5 (assay at)
Temperature optimum: 37 °C (assay at)
Crystal structure: purified recombinanat Wild-type enzyme in complex with 5-methyldeoxycytidine and ADP, hanging drop vapour diffusion method, mixing of 0.001 ml of 8 mg/ml protein mixed with 0.001 ml reservoir solution containing 0.9-1.5 M trisodium citrate dihydrate and 100 mM Tris, pH 7.5, room temperature, X-ray diffraction structure determination and analysis at 1.96 A resolution
Cloning: expression of His-tagged wild-type and mutant enzymes in Escherichia coli strain C41(DE3)
Purification: recombinant His-tagged wild-type and mutant enzymes from Escherichia coli strain C41(DE3) by nickel affinity chromatography and gel filtration
Application: medicine (ability of the designer enzymes to activate 5-substitued pyrimidines makes it possible to utilize such nucleoside analogs in suicide gene therapy or protein therapy applications that target cancer cells)
Names used: dCK

Hazra, S.; Szewczak, A.; Ort, S.; Konrad, M.; Lavie, A. Post-translational phosphorylation of serine 74 of human deoxycytidine kinase favors the enzyme adopting the open conformation making it competent for nucleoside binding and release (2011), Biochemistry, 50, 2870-2880.
Organisms: Homo sapiens
Protein: DCK (P27707)
Natural substrates and products: ATP + deoxycytidine -> ADP + dCMP; UTP + deoxycytidine -> UDP + dCMP
Cofactors: ATP; UTP
Metals and ions: Mg2+ (required)
KM: kinetic properties of the enzyme are modulated in vivo by phosphorylation of Ser74, mechanism, overview
Function: structure-function analysis, comparison of wild-type enzyme and mutant S74E; physiological function (phosphorylation of Ser74 might be a mechanism for regulating the specificity of the kinase to favor deoxycytidine)
Post-translational modification: phosphoprotein (kinetic properties of the enzyme are modulated in vivo by phosphorylation of Ser74, conformational changes and mechanism, overview)
Variants: C9S/C45S/C59S/S74E/R104M/D133A/C146S (site-directed mutagenesis, crystallization mutant); D133A (site-directed mutagenesis, the mutation renders the enzyme capable of thymidine binding); R104M (site-directed mutagenesis, the mutation renders the enzyme capable of thymidine binding); S74E (site-directed mutagenesis, replacing the serine with a glutamic acid mimic phosphorylation of Ser74, the enzyme containing the S74E mutation adopts the open state, but wild-type dCK can adopt the open state also in the absence of the S74E mutation)
pH optimum: 7.5 (assay at)
Temperature optimum: 37 °C (assay at)
Crystal structure: enzyme mutant C9S/C45S/C59S/S74E/R104M/D133A/C146S in complex with L-dT and UDP, hanging drop vapour diffusion method, mixing of 0.001 ml of 9-15 mg/ml protein mixed with 0.001 ml reservoir solution containing 0.9-1.5 M trisodium citrate dihydrate and 100 mM Tris, pH 7.5, room temperature, X-ray diffraction structure determination and analysis at 1.9-2.5 A resolution
Cloning: expression of His-tagged wild-type and mutant enzymes in Escherichia coli strain C41(DE3)
Purification: recombinant His-tagged wild-type and mutant enzymes from Escherichia coli strain C41(DE3) by nickel affinity chromatography and gel filtration
Names used: dCK